Pathway figure: Role of E2F1 in the DNA damage response
Paper: Selective induction of E2F1 in response to DNA damage, mediated by ATM-dependent phosphorylation. Weei-Chin Lin, et al. Genes Dev. 2001 Jul 15;15(14):1833-1844. PMC312742, Figure 9
Automatic matches of the figure's words to Homo sapiens gene names (unchecked): ATM, ATR, CDK4, E2F1, MDM2, E2F2, E2F3

Caption: Role of E2F1 in the DNA damage response. (A) A link between the Rb/E2F pathway and the DNA damage response. In addition to the role of ATM and ATR in inducing p53 accumulation, the results presented here identify E2F1 as a target for ATM and ATR in response to DNA damage. The consequence of the E2F1 induction could be seen as a further augmentation of p53 accumulation through an activation of p19ARF. In addition, given the ability of E2F1 to induce the p73 gene, the action through E2F1 could lead to a p53-independent effect on apoptosis. (B) Potential mechanism for ATM/ATR-mediated stabilization of E2F1. Previous work has documented the role of an SCF complex in targeting an amino-terminal domain of E2F1, leading to ubiquitin-dependent proteasome degradation. The site for ATM/ATR phosphorylation lies within this domain; as such, we speculate that the phosphorylation might prevent the interaction of the SCF complex with E2F1 and thus prevent degradation.
